Copalyl diphosphate (cpd03629) in ModelSEED biochemistry

formula C20H33O7P2, charge -3, mass 448.0; SMILES C=C1CC[C@@H]2C(C)(C)CCC[C@@]2(C)[C@@H]1CC/C(C)=C/COP(=O)([O-])OP(=O)([O-])[O-]; InChIKey JCAIWDXKLCEQEO-PGHZQYBFSA-K

Synonyms: (-)-ent-copalyl diphosphate; (-)-CDP; (-)-CPP; (-)-Copalyl diphosphate; (-)-copalyl diphosphate; 3-methyl-5-[(1R,4aR,8aR)-5,5,8a-trimethyl-2-methylidenedecahydronaphthalen-1-yl]pent-2-en-1-yl diphosphate; 5beta,9alpha,10alpha-labda-8(20),13-dien-15-yl diphosphate; ent-copalyl diphosphate

KEGG C06089; MetaCyc ENT-COPALYL-DIPHOSPHATE; ChEBI 58553

Formed in:
- Geranylgeranyl diphosphate => Copalyl diphosphate (rxn01490, EC 5.5.1.13)
- Ginkgolide A => Copalyl diphosphate (rxn11911)
Consumed in:
- Copalyl diphosphate <=> PPi + ent-Kaurene (rxn03452, EC 4.2.3.19)
- Copalyl diphosphate => PPi + Pimaradiene (rxn04173)
- Copalyl diphosphate => PPi + (+)-Sandaracopimaradiene (rxn04174, EC 4.2.3.18, 4.2.3.29)
- Copalyl diphosphate => PPi + Abietadiene (rxn04175, EC 4.2.3.18)
- Copalyl diphosphate => PPi + Levopimaradiene (rxn04176, EC 4.2.3.-, 4.2.3.32)
- Copalyl diphosphate => PPi + Neoabietadiene (rxn04177, EC 4.2.3.-, 4.2.3.32)
- Copalyl diphosphate => PPi + Palustradiene (rxn04178, EC 4.2.3.-, 4.2.3.32)
- Copalyl diphosphate => PPi + ent-Cassa-12,15-diene (rxn15984, EC 4.2.3.28)
- Copalyl diphosphate => PPi + ent-Pimara-8(14),15-diene (rxn15985, EC 4.2.3.30)
- Copalyl diphosphate => PPi + ent-Pimara-9(11),15-diene (rxn16525, EC 4.2.3.31)
- Copalyl diphosphate <=> PPi + ent-Isokaurene (rxn16741, EC 4.2.3.103)
- Copalyl diphosphate => PPi + ent-abieta-8(14),12-diene (rxn18957, EC 4.2.3.32)
- Copalyl diphosphate => PPi + (Z)-biformene (rxn23288, EC 4.2.3.-)
- H2O + Copalyl diphosphate => PPi + (-)-ent-copalol (rxn23298, EC 4.2.3.-)
- H2O + Copalyl diphosphate => PPi + ent-manool (rxn23299, EC 4.2.3.-)
- 2 H+ + Copalyl diphosphate <=> PPi + ent-cassa-12,15-diene (rxn28874)
- Copalyl diphosphate <=> PPi + ent-atiserene (rxn43356, EC 4.2.3.185)
- Copalyl diphosphate => PPi + (4aS,4bR,7S,8aR,10aS)-7-ethenyl-4b,7,10a-trimethyl-1-methylidene-decahydrophenanthrene (rxn48308, EC 4.2.3.fr)
- Copalyl diphosphate <=> PPi + ent-atiserene (rxn53714)
- H2O + Copalyl diphosphate <=> PPi + (16R)-ent-kauran-16-ol (rxn59161)